Relations of Homo sapiens OR8K5 in Comparative Toxicogenomics Database, through Pathway Commons

OR8K5 is affected by benzo[a]pyrene [PMID 27901495]; bisphenol A [PMID 31601247]; fulvestrant [PMID 31601247].